Reaction: (S)-2,3-Epoxysqualene <=> Triterpenoid
KEGG reaction R03201

Equation:
(S)-2,3-Epoxysqualene <=> Triterpenoid

Compounds:
(S)-2,3-Epoxysqualene (C01054, C30H50O)
Triterpenoid (C06085)

Comment:
general reaction
